Vinrosidine sulfate (USAN)
KEGG drug D06308

[Properties]
- Formula: C46H58N4O9. xH2SO4

[Efficacy]
- Antineoplastic, Tubulin polymerization inhibitor

[Pathways of the targets]
- Gap junction (hsa04540)

[Interactions]
- Drug interaction

[Class]
- Antineoplastic
- DG01965  Vinca alkaloid antineoplastic

[Classification]
- Drug groups > Antineoplastic > DG01965  Vinca alkaloid antineoplastic
- Target-based classification of drugs > Not elsewhere classified > Cellular process > Cytoskeleton > TUBB

[Comment]
- Vinca alkaloid

[Cross-references]
- CAS: 18556-44-0
- PubChem: 47207965
- LigandBox: D06308
